Causal activity model. Organism: Mus musculus.

1. activity of Abcb1a [mutant phenotype: PMID 33171190]
   is causally upstream of or within response to xenobiotic stimulus [mutant phenotype: PMID 33171190]
2. activity of Abcg2 [mutant phenotype: PMID 33171190]
   is causally upstream of or within response to xenobiotic stimulus [mutant phenotype: PMID 33171190]
3. activity of Abcc2 [mutant phenotype: PMID 33171190]
   is causally upstream of or within response to xenobiotic stimulus [mutant phenotype: PMID 33171190]
4. activity of Abcb1a [mutant phenotype: PMID 33171190]
   is causally upstream of or within response to toxic substance [mutant phenotype: PMID 33171190]
5. activity of Abcg2 [mutant phenotype: PMID 33171190]
   is causally upstream of or within response to toxic substance [mutant phenotype: PMID 33171190]
6. activity of Abcc2 [mutant phenotype: PMID 33171190]
   is causally upstream of or within response to toxic substance [mutant phenotype: PMID 33171190]
7. activity of Abcb1a [mutant phenotype: PMID 33171190]
   is causally upstream of or within heart development [mutant phenotype: PMID 33171190]
8. activity of Abcg2 [mutant phenotype: PMID 33171190]
   is causally upstream of or within heart development [mutant phenotype: PMID 33171190]
9. activity of Abcc2 [mutant phenotype: PMID 33171190]
   is causally upstream of or within heart development [mutant phenotype: PMID 33171190]
10. activity of Abcb1a [mutant phenotype: PMID 33171190]
   is causally upstream of or within cardiac muscle cell differentiation [mutant phenotype: PMID 33171190]
11. activity of Abcg2 [mutant phenotype: PMID 33171190]
   is causally upstream of or within cardiac muscle cell differentiation [mutant phenotype: PMID 33171190]
12. activity of Abcc2 [mutant phenotype: PMID 33171190]
   is causally upstream of or within cardiac muscle cell differentiation [mutant phenotype: PMID 33171190]
13. activity of Abcb1a [mutant phenotype: PMID 33171190]
   is causally upstream of or within step 14 (xenobiotic transport) [mutant phenotype: PMID 33171190]
14. xenobiotic transport
   occurs in: brain [PMID 33171190]
15. activity of Abcg2 [mutant phenotype: PMID 33171190]
   is causally upstream of or within step 16 (xenobiotic transport) [mutant phenotype: PMID 33171190]
16. xenobiotic transport
   occurs in: brain [PMID 33171190]
17. activity of Abcc2 [mutant phenotype: PMID 33171190]
   is causally upstream of or within step 18 (xenobiotic transport) [mutant phenotype: PMID 33171190]
18. xenobiotic transport
   occurs in: brain [PMID 33171190]

Gene products: Abcb1a, Abcc2, Abcg2

Model: Abcg2, Abcc2, Abcb1a mouse PMID:33171190